L-methionine biosynthesis via de novo pathway in Lactococcus lactis subsp. cremoris (strain MG1363)

Class: Amino-acid biosynthesis

Sub-pathway: L-homocysteine from L-cystathionine
Step 1 of 1: Cystathionine beta-lyase, gene metC (llmg_1776), UniProt A2RM21, EC 4.4.1.13
  L,L-cystathionine + H2O = L-homocysteine + pyruvate + NH4(+) [RHEA:13965]
  an S-substituted L-cysteine + H2O = a thiol + pyruvate + NH4(+) [RHEA:18121]
  Cofactors: pyridoxal 5'-phosphate
  Location: Cytoplasm

Sub-pathway: L-methionine from L-homocysteine (MetE route)
Step 1 of 1: 5-methyltetrahydropteroyltriglutamate--homocysteine methyltransferase, gene metE (llmg_1225), UniProt A2RKK4, EC 2.1.1.14
  5-methyltetrahydropteroyltri-L-glutamate + L-homocysteine = tetrahydropteroyltri-L-glutamate + L-methionine [RHEA:21196]
  Cofactors: Zn(2+)
  Function: Catalyzes the transfer of a methyl group from 5-methyltetrahydrofolate to homocysteine resulting in methionine formation.
  Evidence for the pathway: by sequence model

Sub-pathway: O-acetyl-L-homoserine from L-homoserine
Step 1 of 1: Homoserine O-acetyltransferase, gene metAA (llmg_2182), UniProt A2RN61, EC 2.3.1.31
  L-homoserine + acetyl-CoA = O-acetyl-L-homoserine + CoA [RHEA:13701]
  Location: Cytoplasm
  Function: Transfers an acetyl group from acetyl-CoA to L-homoserine, forming acetyl-L-homoserine.
  Evidence for the pathway: by sequence model
